SMC4: innate immunity interactions
Curated in InnateDB. Organism: Homo sapiens.

CDK2 interacts with SMC4 (physical association). coimmunoprecipitation, embryonic stem cell line, PMID 21319273; affinity chromatography technology, PMID 21319273